TAF4 (TATA-box binding protein associated factor 4)
Homo sapiens, CollecTRI2

Regulator class: candidate transcription cofactor
Content: signed links from curated resources and from text mining of abstracts (ExTRI2); counts in brackets are statements of an increase or a decrease

Activated targets (3):
- CREB1 (cAMP responsive element binding protein 1): ExTRI2 (2 up, 0 down); PMID 12769553, 17483474
- HBB (hemoglobin subunit beta): ExTRI2; PMID 9294161
- DRD2 (dopamine receptor D2): ExTRI2; PMID 11988536

Repressed targets (1):
- ATF7 (activating transcription factor 7): TRRUST; PMID 16205117

Targets with no sign in the literature, given a positive sign by the database's default rules (6):
- AR (androgen receptor): ExTRI2; PMID 23326574
- CDKN1A (cyclin dependent kinase inhibitor 1A): TRRUST; PMID 17996705
- ETS2 (ETS proto-oncogene 2, transcription factor): ExTRI2; PMID 20045441
- GID8 (GID complex subunit 8 homolog): ExTRI2; PMID 31591053
- S100A4 (S100 calcium binding protein A4): ExTRI2; PMID 19635797
- TSN (translin): ExTRI2; PMID 23326574
